Organism: Mus musculus
Source: miRTarBase
Content: experimentally tested microRNA to target interactions; genes are those of the organism named

Weak evidence from HITS-CLIP聽, PMID 24038734 (1):
Ddit4

microRNA: hsa-miR-600
